MNXR202660: reaction in the MetaNetX namespace

Reaction: UDP-N-acetyl-alpha-D-galactosamine (MNXM1100890) + a ganglioside GT3 (MNXM152098) = UDP (MNXM1102128) + H(+) (MNXM1) + a ganglioside GT2 (MNXM742671)
Mass and charge balanced.
Compounds:
- UDP-N-acetyl-alpha-D-galactosamine (MNXM1100890; chebi:67138), C17H25N3O17P2, charge -2, SMILES CC(=O)N[C@H]1[C@@H](OP(=O)([O-])OP(=O)([O-])OC[C@H]2O[C@@H](N3C=CC(=O)NC3=O)[C@H](O)[C@@H]2O)O[C@H](CO)[C@H](O)[C@@H]1O
- a ganglioside GT3 (MNXM152098; chebi:79216), C49H75N4O37*2, charge -3, SMILES [*]C(=O)N[C@@H](CO[C@@H]1O[C@H](CO)[C@@H](O[C@@H]2O[C@H](CO)[C@H](O)[C@H](O[C@]3(C(=O)[O-])C[C@H](O)[C@@H](NC(C)=O)[C@H]([C@H](O)[C@@H](CO)O[C@]4(C(=O)[O-])C[C@H](O)[C@@H](NC(C)=O)[C@H]([C@H](O)[C@@H](CO)O[C@]5(C(=O)[O-])C[C@H](O)[C@@H](NC(C)=O)[C@H]([C@H](O)[C@H](O)CO)O5)O4)O3)[C@H]2O)[C@H](O)[C@H]1O)[C@@H]([*])O
- UDP (MNXM1102128; chebi:58223), C9H11N2O12P2, charge -3, SMILES O=C1C=CN([C@@H]2O[C@H](COP(=O)([O-])OP(=O)([O-])[O-])[C@@H](O)[C@H]2O)C(=O)N1
- H(+) (MNXM1; mnx:PROTON), H, charge 1, SMILES [H+]
- a ganglioside GT2 (MNXM742671; chebi:141748), C57H88N5O42*2, charge -3, SMILES [*]C(=O)N[C@@H](CO[C@@H]1O[C@H](CO)[C@@H](O[C@@H]2O[C@H](CO)[C@H](O[C@@H]3O[C@H](CO)[C@H](O)[C@H](O)[C@H]3NC(C)=O)[C@H](O[C@]3(C(=O)[O-])C[C@H](O)[C@@H](NC(C)=O)[C@H]([C@H](O)[C@@H](CO)O[C@]4(C(=O)[O-])C[C@H](O)[C@@H](NC(C)=O)[C@H]([C@H](O)[C@@H](CO)O[C@]5(C(=O)[O-])C[C@H](O)[C@@H](NC(C)=O)[C@H]([C@H](O)[C@H](O)CO)O5)O4)O3)[C@H]2O)[C@H](O)[C@H]1O)[C@@H]([*])O

The same reaction in each source database:
- Rhea 77443: a ganglioside GT3 + UDP-N-acetyl-alpha-D-galactosamine = a ganglioside GT2 + UDP + H(+)
